Pathway figure: Molecular mechanisms of cuproptosis
Paper: Navigating Transition Metal‐Dependent Cell Death: Mechanisms, Crosstalk, and Future Directions. Qinghang Song, et al. Adv Sci (Weinh). 2025 Dec;12(46). PMC12697847, F2
Candidate Homo sapiens genes, from OCR of the figure and alias matching: SLC11A2, SLC31A1, ATP7B, ATP7A, FES, LIAS, GCSH, DLAT

Caption: Molecular mechanisms of cuproptosis. The mechanism of cuproptosis involves both mitochondria‐dependent and mitochondria‐independent pathways. Extracellular copper enters the cell as Cu2+ through the SLC11A2 transporter. Within the cytoplasm, STEAP metalloreductase converts Cu2+ to Cu+, which is subsequently transported to mitochondria via SLC31A1 or exported via ATP7A/B transporters. In mitochondria, FDX1 has dual functions: reducing Cu2+ to the more toxic Cu+ and promoting protein lipoacylation. FDX1 directly binds to LIAS and enhances its interaction with GCSH, together promoting the lipoylation of DLAT. Cu+ binding induces the aggregation of DLAT and destabilizes Fe‐S cluster proteins, disrupting TCA cycle and ETC, respectively. Additionally, DSF/Cu mediates the aggregation and conformation lock of the Npl4‐p97 complex in the cytoplasm, inhibiting the ubiquitin proteasome degradation pathway, which contributes to protein misfolding. The combined effects of TCA dysfunction, ETC dysfunction, and protein misfolding produce proteotoxic stress, ultimately triggering cuproptosis. GSH, antimycin A, and rotenone can inhibit this process, while N‐acetylcysteine, ferrostatin‐1 and necrostatin‐1 do not confer such protection
